DNA polymerase delta catalytic subunit (gene POLD1, UniProt P28339, BMDBP01126)

Organism: Bos taurus
Type: enzyme
EC: 2.7.7.7, 3.1.11.-
General function: Replication, recombination and repair
Specific function: As the catalytic component of the trimeric (Pol-delta3 complex) and tetrameric DNA polymerase delta complexes (Pol-delta4 complex), plays a crucial role in high fidelity genome replication, including in lagging strand synthesis, and repair. Exhibits both DNA polymerase and 3'- to 5'-exonuclease activities. Requires the presence of accessory proteins POLD2, POLD3 and POLD4 for full activity. Depending upon the absence (Pol-delta3) or the presence of POLD4 (Pol-delta4), displays differences in catalytic activity. Most notably, expresses higher proofreading activity in the context of Pol-delta3 compared with that of Pol-delta4. Although both Pol-delta3 and Pol-delta4 process Okazaki fragments in vitro, Pol-delta3 may be better suited to fulfill this task, exhibiting near-absence of strand displacement activity compared to Pol-delta4 and stalling on encounter with the 5'-blocking oligonucleotides. Pol-delta3 idling process may avoid the formation of a gap, while maintaining a nick that can be readily ligated. Along with DNA polymerase kappa, DNA polymerase delta carries out approximately half of nucleotide excision repair (NER) synthesis following UV irradiation. Under conditions of DNA replication stress, in the presence of POLD3 and POLD4, may catalyze the repair of broken replication forks through break-induced replication (BIR). Involved in the translesion synthesis (TLS) of templates carrying O6-methylguanine or abasic sites.

Associated metabolites
Pyrophosphate